Trazodone
organism not stated, Comparative Toxicogenomics Database, MeSH D014196

Trazodone binds to protein:
- HTR1A (PMID 19711746)

Interactions in context:
- CYP3A4 protein affects the metabolism of Trazodone (PMID 18238857)
- Trazodone binds to and results in decreased activity of HTR2A protein (PMID 15614572, 19623435, 19711746)
- Trazodone binds to and results in decreased activity of HTR2C protein (PMID 15614572, 19623435)
